C1y-C2x:C1b-*:C1x+N1x-C1x+N2x; N1x-N2x:*-*:C1y+C1y-C1y+C2x
KEGG reaction class RC03182 (atom-type changes at the reaction centre, the different atoms and the matched atoms)

Substrate-product pairs:
* (S)-1-Pyrroline-5-carboxylate / (2S,5S)-trans-Carboxymethylproline

Reactions:
* Malonyl-CoA + (S)-1-Pyrroline-5-carboxylate + H2O <=> CoA + (2S,5S)-trans-Carboxymethylproline + CO2 (R10485)

Pathways:
* Carbapenem biosynthesis (rn00332)
* Metabolic pathways (rn01100)
* Biosynthesis of secondary metabolites (rn01110)

Orthologs:
* carboxymethylproline synthase [EC:2.3.1.226] (K18317)
* carboxymethylproline synthase [EC:2.3.1.226] (K18583)
